One subsystem of Zhuang2011 - Ecoli FBA with membrane economics (BioModels MODEL1105030000), a genome-scale metabolic model of Escherichia coli: 247 reactions and 4 genes (part 1 of 2).

1. R Propane 1 2 diol transport via diffusion extracellular to periplasm
   R-Propane-1-2-diol [extracellular] ⇌ R-Propane-1-2-diol [periplasm]
   Genes: phoE [b0241] or ompF [b0929] or ompN [b1377] or ompC [b2215]

2. S Propane 1 2 diol transport via diffusion extracellular to periplasm
   S-Propane-1-2-diol [extracellular] ⇌ S-Propane-1-2-diol [periplasm]
   Genes: phoE [b0241] or ompF [b0929] or ompN [b1377] or ompC [b2215]

3. 23cAMP transport via diffusion extracellular to periplasm
   2-3-Cyclic-AMP [extracellular] ⇌ 2-3-Cyclic-AMP [periplasm]
   Genes: phoE [b0241] or ompF [b0929] or ompN [b1377] or ompC [b2215]

4. 23cCMP transport via diffusion extracellular to periplasm
   2-3-Cyclic-CMP [extracellular] ⇌ 2-3-Cyclic-CMP [periplasm]
   Genes: phoE [b0241] or ompF [b0929] or ompN [b1377] or ompC [b2215]

5. 23cGMP transport via diffusion extracellular to periplasm
   2-3-Cyclic-GMP [extracellular] ⇌ 2-3-Cyclic-GMP [periplasm]
   Genes: phoE [b0241] or ompF [b0929] or ompN [b1377] or ompC [b2215]

6. 23cUMP transport via diffusion extracellular to periplasm
   2-3-Cyclic-UMP [extracellular] ⇌ 2-3-Cyclic-UMP [periplasm]
   Genes: phoE [b0241] or ompF [b0929] or ompN [b1377] or ompC [b2215]

7. 2 3 diaminopropionate transport via diffusion
   2-3-diaminopropionate [extracellular] ⇌ 2-3-diaminopropionate [periplasm]
   Genes: phoE [b0241] or ompF [b0929] or ompN [b1377] or ompC [b2215]

8. meso 2 6 Diaminoheptanedioate transport via diffusion extracellular to periplasm
   meso-2-6-Diaminoheptanedioate [extracellular] ⇌ meso-2-6-Diaminoheptanedioate [periplasm]
   Genes: phoE [b0241] or ompF [b0929] or ompN [b1377] or ompC [b2215]

9. dihydroxyphenylacetaldehyde transport via diffusion extracellular to periplasm
   3-4-Dihydroxyphenylacetaldehyde [extracellular] ⇌ 3-4-Dihydroxyphenylacetaldehyde [periplasm]
   Genes: phoE [b0241] or ompF [b0929] or ompN [b1377] or ompC [b2215]

10. 3AMP transport via diffusion extracellular to periplasm
   3-AMP [extracellular] ⇌ 3-AMP [periplasm]
   Genes: phoE [b0241] or ompF [b0929] or ompN [b1377] or ompC [b2215]

11. 3CMP transport via diffusion extracellular to periplasm
   3-cmp [extracellular] ⇌ 3-cmp [periplasm]
   Genes: phoE [b0241] or ompF [b0929] or ompN [b1377] or ompC [b2215]

12. 3GMP transport via diffusion extracellular to periplasm
   3-GMP [extracellular] ⇌ 3-GMP [periplasm]
   Genes: phoE [b0241] or ompN [b1377] or ompC [b2215] or ompF [b0929]

13. LalaDgluMdap tripeptide transport via diffusion extracellular to periplasm
   L-alanine-D-glutamate-meso-2-6-diaminoheptanedioate [extracellular] ⇌ L-alanine-D-glutamate-meso-2-6-diaminoheptanedioate [periplasm]
   Genes: phoE [b0241] or ompF [b0929] or ompN [b1377] or ompC [b2215]

14. 3UMP transport via diffusion extracellular to periplasm
   3-UMP [extracellular] ⇌ 3-UMP [periplasm]
   Genes: phoE [b0241] or ompF [b0929] or ompN [b1377] or ompC [b2215]

15. 4 hydroxyphenylacetaldehyde transport via diffusion extracellular to periplasm
   4-Hydroxyphenylacetaldehyde [extracellular] ⇌ 4-Hydroxyphenylacetaldehyde [periplasm]
   Genes: phoE [b0241] or ompF [b0929] or ompN [b1377] or ompC [b2215]

16. LalaDgluMdapDala pentapeptide transport via diffusion extracellular to periplasm
   L-alanine-D-glutamate-meso-2-6-diaminoheptanedioate-D-alanine [extracellular] ⇌ L-alanine-D-glutamate-meso-2-6-diaminoheptanedioate-D-alanine [periplasm]
   Genes: phoE [b0241] or ompF [b0929] or ompN [b1377] or ompC [b2215]

17. 5 Dehydro D gluconate transport via diffusion extracellular to periplasm
   5-Dehydro-D-gluconate [extracellular] ⇌ 5-Dehydro-D-gluconate [periplasm]
   Genes: phoE [b0241] or ompN [b1377] or ompF [b0929] or ompC [b2215]

18. 4 aminobutyrate transport via diffusion extracellular to periplasm
   4-Aminobutanoate [extracellular] ⇌ 4-Aminobutanoate [periplasm]
   Genes: phoE [b0241] or ompF [b0929] or ompN [b1377] or ompC [b2215]

19. acetoacetate transport via diffusion extracellular to periplasm
   Acetoacetate [extracellular] ⇌ Acetoacetate [periplasm]
   Genes: phoE [b0241] or ompF [b0929] or ompN [b1377] or ompC [b2215]

20. acetaldehyde transport via diffusion extracellular to periplasm
   Acetaldehyde [extracellular] ⇌ Acetaldehyde [periplasm]
   Genes: phoE [b0241] or ompF [b0929] or ompN [b1377] or ompC [b2215]

21. N acetyl D galactosamine 1 phosphate transport via diffusion extracellular to periplasm
   N-Acetyl-D-galactosamine-1-phosphate [extracellular] ⇌ N-Acetyl-D-galactosamine-1-phosphate [periplasm]
   Genes: phoE [b0241] or ompF [b0929] or ompN [b1377] or ompC [b2215]

22. N acetyl D galactosamine transport via diffusion extracellular to periplasm
   N-Acetyl-D-galactosamine [extracellular] ⇌ N-Acetyl-D-galactosamine [periplasm]
   Genes: phoE [b0241] or ompF [b0929] or ompN [b1377] or ompC [b2215]

23. N acetyl D glucosamine 1 phosphate transport via diffusion extracellular to periplasm
   N-Acetyl-D-glucosamine-1-phosphate [extracellular] ⇌ N-Acetyl-D-glucosamine-1-phosphate [periplasm]
   Genes: phoE [b0241] or ompF [b0929] or ompN [b1377] or ompC [b2215]

24. N Acetyl D glucosamine transport via diffusion extracellular to periplasm
   N-Acetyl-D-glucosamine [extracellular] ⇌ N-Acetyl-D-glucosamine [periplasm]
   Genes: phoE [b0241] or ompF [b0929] or ompN [b1377] or ompC [b2215]

25. N acetyl D mannosamine transport via diffusion extracellular to periplasm
   N-Acetyl-D-mannosamine [extracellular] ⇌ N-Acetyl-D-mannosamine [periplasm]
   Genes: ompC [b2215] or phoE [b0241] or ompF [b0929] or ompN [b1377]

26. N acetylmuramate transport via diffusion extracellular to periplasm
   N-Acetylmuramate [extracellular] → N-Acetylmuramate [periplasm]
   Genes: phoE [b0241] or ompF [b0929] or ompN [b1377] or ompC [b2215]

27. O Acetyl L serine transport via diffusion extracellular to periplasm
   O-Acetyl-L-serine [extracellular] ⇌ O-Acetyl-L-serine [periplasm]
   Genes: phoE [b0241] or ompF [b0929] or ompN [b1377] or ompC [b2215]

28. Acetate transport via diffusion extracellular to periplasm
   Acetate [extracellular] ⇌ Acetate [periplasm]
   Genes: phoE [b0241] or ompF [b0929] or ompN [b1377] or ompC [b2215]

29. adenine transport via diffusion extracellular to periplasm
   Adenine [extracellular] ⇌ Adenine [periplasm]
   Genes: phoE [b0241] or ompF [b0929] or ompN [b1377] or ompC [b2215]

30. agmatine transport via diffusion extracellular to periplasm
   Agmatine [extracellular] ⇌ Agmatine [periplasm]
   Genes: phoE [b0241] or ompF [b0929] or ompN [b1377] or ompC [b2215]

31. alpha ketoglutarate transport via diffusion extracellular to periplasm
   2-Oxoglutarate [extracellular] ⇌ 2-Oxoglutarate [periplasm]
   Genes: phoE [b0241] or ompF [b0929] or ompN [b1377] or ompC [b2215]

32. D alanyl D alanine DalaDala transport via diffusion extracellular to periplasm
   D-Alanyl-D-alanine [extracellular] ⇌ D-Alanyl-D-alanine [periplasm]
   Genes: phoE [b0241] or ompF [b0929] or ompN [b1377] or ompC [b2215]

33. L alanine transport via diffusion extracellular to periplasm
   L-Alanine [extracellular] ⇌ L-Alanine [periplasm]
   Genes: phoE [b0241] or ompF [b0929] or ompN [b1377] or ompC [b2215]

34. allantoin transport via diffusion extracellular to periplasm
   Allantoin [extracellular] ⇌ Allantoin [periplasm]
   Genes: phoE [b0241] or ompF [b0929] or ompN [b1377] or ompC [b2215]

35. Allose transport via diffusion extracellular to periplasm
   D-Allose [extracellular] ⇌ D-Allose [periplasm]
   Genes: phoE [b0241] or ompF [b0929] or ompN [b1377] or ompC [b2215]

36. AMP transport via diffusion extracellular to periplasm
   AMP [extracellular] ⇌ AMP [periplasm]
   Genes: ompF [b0929] or ompN [b1377] or ompC [b2215] or phoE [b0241]

37. GlcNAc anhMurNAc transport via diffusion extracellular to periplasm
   N-Acetyl-D-glucosamine-anhydrous-N-Acetylmuramic-acid [extracellular] ⇌ N-Acetyl-D-glucosamine-anhydrous-N-Acetylmuramic-acid [periplasm]
   Genes: phoE [b0241] or ompF [b0929] or ompN [b1377] or ompC [b2215]

38. L arabinose transport via diffusion extracellular to periplasm
   L-Arabinose [extracellular] ⇌ L-Arabinose [periplasm]
   Genes: phoE [b0241] or ompF [b0929] or ompN [b1377] or ompC [b2215]

39. L arginine transport via diffusion extracellular to periplasm
   L-Arginine [extracellular] ⇌ L-Arginine [periplasm]
   Genes: phoE [b0241] or ompF [b0929] or ompN [b1377] or ompC [b2215]

40. L ascorbate transport via diffusion extracellular to periplasm
   L-Ascorbate [extracellular] ⇌ L-Ascorbate [periplasm]
   Genes: phoE [b0241] or ompF [b0929] or ompN [b1377] or ompC [b2215]

41. L asparagine transport via diffusion extracellular to periplasm
   L-Asparagine [extracellular] ⇌ L-Asparagine [periplasm]
   Genes: phoE [b0241] or ompF [b0929] or ompN [b1377] or ompC [b2215]

42. arsenite transport via diffusion extracellular to periplasm
   arsenite [extracellular] ⇌ arsenite [periplasm]
   Genes: phoE [b0241] or ompF [b0929] or ompN [b1377] or ompC [b2215]

43. L aspartate transport via diffusion extracellular to periplasm
   L-Aspartate [extracellular] ⇌ L-Aspartate [periplasm]
   Genes: phoE [b0241] or ompF [b0929] or ompN [b1377] or ompC [b2215]

44. beta alanine transport via diffusion extracellular to periplasm
   beta-Alanine [extracellular] ⇌ beta-Alanine [periplasm]
   Genes: phoE [b0241] or ompF [b0929] or ompN [b1377] or ompC [b2215]

45. butanesulfonate transport via diffusion extracellular to periplasm
   butanesulfonate [extracellular] ⇌ butanesulfonate [periplasm]
   Genes: phoE [b0241] or ompF [b0929] or ompN [b1377] or ompC [b2215]

46. Butyrate transport via diffusion extracellular to periplasm
   Butyrate-n-C40 [extracellular] ⇌ Butyrate-n-C40 [periplasm]
   Genes: phoE [b0241] or ompF [b0929] or ompN [b1377] or ompC [b2215]

47. calcium Ca2 transport via diffusion extracellular to periplasm, EC 3.6.3.8
   Calcium [extracellular] ⇌ Calcium [periplasm]
   Genes: phoE [b0241] or ompF [b0929] or ompN [b1377] or ompC [b2215]

48. cadmium Cd2 transport via diffusion extracellular to periplasm
   Cadmium [extracellular] ⇌ Cadmium [periplasm]
   Genes: phoE [b0241] or ompF [b0929] or ompN [b1377] or ompC [b2215]

49. L Cysteinylglycine transport via diffusion extracellular to periplasm
   Cys-Gly [extracellular] ⇌ Cys-Gly [periplasm]
   Genes: phoE [b0241] or ompF [b0929] or ompN [b1377] or ompC [b2215]

50. choline transport via diffusion extracellular to periplasm
   Choline [extracellular] ⇌ Choline [periplasm]
   Genes: phoE [b0241] or ompF [b0929] or ompN [b1377] or ompC [b2215]

51. citrate transport via diffusion extracellular to periplasm
   Citrate [extracellular] ⇌ Citrate [periplasm]
   Genes: phoE [b0241] or ompF [b0929] or ompN [b1377] or ompC [b2215]

52. chloride Cl 1 transport via diffusion extracellular to periplasm
   Chloride [extracellular] ⇌ Chloride [periplasm]
   Genes: phoE [b0241] or ompF [b0929] or ompN [b1377] or ompC [b2215]

53. CMP transport via diffusion extracellular to periplasm
   CMP [extracellular] ⇌ CMP [periplasm]
   Genes: phoE [b0241] or ompF [b0929] or ompN [b1377] or ompC [b2215]

54. CO2 transport via diffusion extracellular to periplasm
   CO2 [extracellular] ⇌ CO2 [periplasm]
   Genes: phoE [b0241] or ompF [b0929] or ompN [b1377] or ompC [b2215]

55. cobalt Co2 transport via diffusion extracellular to periplasm
   Co2 [extracellular] ⇌ Co2 [periplasm]
   Genes: phoE [b0241] or ompF [b0929] or ompN [b1377] or ompC [b2215]

56. L carnitine transport via diffusion extracellular to periplasm
   L-Carnitine [extracellular] ⇌ L-Carnitine [periplasm]
   Genes: phoE [b0241] or ompF [b0929] or ompN [b1377] or ompC [b2215]

57. cytosine transport via diffusion extracellular to periplasm
   Cytosine [extracellular] ⇌ Cytosine [periplasm]
   Genes: phoE [b0241] or ompF [b0929] or ompN [b1377] or ompC [b2215]

58. copper Cu2 transport via diffusion extracellular to periplasm
   Cu2 [extracellular] ⇌ Cu2 [periplasm]
   Genes: ompC [b2215] or phoE [b0241] or ompF [b0929] or ompN [b1377]

59. copper Cu1 transport via diffusion extracellular to periplasm
   Cu [extracellular] ⇌ Cu [periplasm]
   Genes: phoE [b0241] or ompF [b0929] or ompN [b1377] or ompC [b2215]

60. Cyanide transport via diffusion extracellular to periplasm
   Hydrogen-cyanide [extracellular] ⇌ Hydrogen-cyanide [periplasm]
   Genes: phoE [b0241] or ompF [b0929] or ompN [b1377] or ompC [b2215]

61. Cyanate transport via diffusion extracellular to periplasm
   Cyanate [extracellular] ⇌ Cyanate [periplasm]
   Genes: phoE [b0241] or ompF [b0929] or ompN [b1377] or ompC [b2215]

62. D cysteine transport via diffusion extracellular to periplasm
   D-Cysteine [extracellular] ⇌ D-Cysteine [periplasm]
   Genes: phoE [b0241] or ompF [b0929] or ompN [b1377] or ompC [b2215]

63. L cysteine transport via diffusion extracellular to periplasm
   L-Cysteine [extracellular] ⇌ L-Cysteine [periplasm]
   Genes: phoE [b0241] or ompF [b0929] or ompN [b1377] or ompC [b2215]

64. cytidine transport via diffusion extracellular to periplasm
   Cytidine [extracellular] ⇌ Cytidine [periplasm]
   Genes: phoE [b0241] or ompF [b0929] or ompN [b1377] or ompC [b2215]

65. D Alanine transport via diffusion extracellular to periplasm
   D-Alanine [extracellular] ⇌ D-Alanine [periplasm]
   Genes: phoE [b0241] or ompF [b0929] or ompN [b1377] or ompC [b2215]

66. dAMP transport via diffusion extracellular to periplasm
   dAMP [extracellular] ⇌ dAMP [periplasm]
   Genes: phoE [b0241] or ompF [b0929] or ompN [b1377] or ompC [b2215]

67. 1 5 Diaminopentane transport via diffusion extracellular to periplasm
   1-5-Diaminopentane [extracellular] ⇌ 1-5-Diaminopentane [periplasm]
   Genes: phoE [b0241] or ompF [b0929] or ompN [b1377] or ompC [b2215]

68. Decanoate transport via diffusion extracellular to periplasm
   Decanoate-n-C100 [extracellular] ⇌ Decanoate-n-C100 [periplasm]
   Genes: phoE [b0241] or ompF [b0929] or ompN [b1377] or ompC [b2215]

69. dCMP transport via diffusion extracellular to periplasm
   dCMP [extracellular] ⇌ dCMP [periplasm]
   Genes: phoE [b0241] or ompF [b0929] or ompN [b1377] or ompC [b2215]

70. 2 dehydro 3 deoxy D gluconate transport via diffusion extracellular to periplasm
   2-Dehydro-3-deoxy-D-gluconate [extracellular] ⇌ 2-Dehydro-3-deoxy-D-gluconate [periplasm]
   Genes: phoE [b0241] or ompF [b0929] or ompN [b1377] or ompC [b2215]

71. dGMP transport via diffusion extracellular to periplasm
   dGMP [extracellular] ⇌ dGMP [periplasm]
   Genes: phoE [b0241] or ompF [b0929] or ompN [b1377] or ompC [b2215]

72. deoxyguanosine transport via diffusion extracellular to periplasm
   Deoxyguanosine [extracellular] ⇌ Deoxyguanosine [periplasm]
   Genes: phoE [b0241] or ompF [b0929] or ompN [b1377] or ompC [b2215]

73. Dihydroxyacetone transport via diffusion extracellular to periplasm
   Dihydroxyacetone [extracellular] ⇌ Dihydroxyacetone [periplasm]
   Genes: phoE [b0241] or ompF [b0929] or ompN [b1377] or ompC [b2215]

74. dIMP transport via diffusion extracellular to periplasm
   dIMP [extracellular] ⇌ dIMP [periplasm]
   Genes: phoE [b0241] or ompF [b0929] or ompN [b1377] or ompC [b2215]

75. deoxyinosine transport via diffusion extracellular to periplasm
   Deoxyinosine [extracellular] ⇌ Deoxyinosine [periplasm]
   Genes: phoE [b0241] or ompF [b0929] or ompN [b1377] or ompC [b2215]

76. Dimethyl sulfoxide transport via diffusion extracellular to periplasm
   Dimethyl-sulfoxide [extracellular] ⇌ Dimethyl-sulfoxide [periplasm]
   Genes: phoE [b0241] or ompF [b0929] or ompN [b1377] or ompC [b2215]

77. Dimethyl sulfide transport via diffusion extracellular to periplasm
   Dimethyl-sulfide [extracellular] ⇌ Dimethyl-sulfide [periplasm]
   Genes: phoE [b0241] or ompF [b0929] or ompN [b1377] or ompC [b2215]

78. dopamine transport via diffusion extracellular to periplasm
   Dopamine [extracellular] ⇌ Dopamine [periplasm]
   Genes: phoE [b0241] or ompF [b0929] or ompN [b1377] or ompC [b2215]

79. D serine transport via diffusion extracellular to periplasm
   D-Serine [extracellular] ⇌ D-Serine [periplasm]
   Genes: phoE [b0241] or ompF [b0929] or ompN [b1377] or ompC [b2215]

80. dTMP transport via diffusion extracellular to periplasm
   dTMP [extracellular] ⇌ dTMP [periplasm]
   Genes: phoE [b0241] or ompF [b0929] or ompN [b1377] or ompC [b2215]

81. dUMP transport via diffusion extracellular to periplasm
   dUMP [extracellular] ⇌ dUMP [periplasm]
   Genes: phoE [b0241] or ompF [b0929] or ompN [b1377] or ompC [b2215]

82. D lactate transport via diffusion extracellular to periplasm
   D-Lactate [extracellular] ⇌ D-Lactate [periplasm]
   Genes: phoE [b0241] or ompF [b0929] or ompN [b1377] or ompC [b2215]

83. ethanolamine transport via diffusion extracellular
   Ethanolamine [extracellular] ⇌ Ethanolamine [periplasm]
   Genes: phoE [b0241] or ompF [b0929] or ompN [b1377] or ompC [b2215]

84. ethanesulfonate transport via diffusion extracellular to periplasm
   ethanesulfonate [extracellular] ⇌ ethanesulfonate [periplasm]
   Genes: phoE [b0241] or ompF [b0929] or ompN [b1377] or ompC [b2215]

85. ethanol transport via diffusion extracellular to periplasm
   Ethanol [extracellular] ⇌ Ethanol [periplasm]
   Genes: phoE [b0241] or ompF [b0929] or ompN [b1377] or ompC [b2215]

86. fructose 6 phosphate transport via diffusion extracellular to periplasm
   D-Fructose-6-phosphate [extracellular] ⇌ D-Fructose-6-phosphate [periplasm]
   Genes: phoE [b0241] or ompF [b0929] or ompN [b1377] or ompC [b2215]

87. formaldehyde transport via diffusion extracellular to periplasm
   Formaldehyde [extracellular] ⇌ Formaldehyde [periplasm]
   Genes: phoE [b0241] or ompF [b0929] or ompN [b1377] or ompC [b2215]

88. iron II transport via diffusion extracellular to periplasm
   Fe2 [extracellular] ⇌ Fe2 [periplasm]
   Genes: phoE [b0241] or ompF [b0929] or ompN [b1377] or ompC [b2215]

89. iron III transport via diffusion extracellular to periplasm
   Fe3 [extracellular] ⇌ Fe3 [periplasm]
   Genes: phoE [b0241] or ompF [b0929] or ompN [b1377] or ompC [b2215]

90. formate transport via diffusion extracellular to periplasm
   Formate [extracellular] ⇌ Formate [periplasm]
   Genes: phoE [b0241] or ompF [b0929] or ompN [b1377] or ompC [b2215]

91. fructoselysine transporter via diffusion extracellular
   fructoselysine [extracellular] ⇌ fructoselysine [periplasm]
   Genes: phoE [b0241] or ompF [b0929] or ompN [b1377] or ompC [b2215]

92. D fructuronate transport via diffusion extracellular
   D-Fructuronate [extracellular] ⇌ D-Fructuronate [periplasm]
   Genes: phoE [b0241] or ompF [b0929] or ompN [b1377] or ompC [b2215]

93. D fructose transport via diffusion extracellular to periplasm
   D-Fructose [extracellular] ⇌ D-Fructose [periplasm]
   Genes: phoE [b0241] or ompF [b0929] or ompN [b1377] or ompC [b2215]

94. L fucose transport via diffusion extracellular to periplasm
   L-Fucose [extracellular] ⇌ L-Fucose [periplasm]
   Genes: phoE [b0241] or ompF [b0929] or ompN [b1377] or ompC [b2215]

95. Fumarate transport via diffusion extracellular to periplasm
   Fumarate [extracellular] ⇌ Fumarate [periplasm]
   Genes: phoE [b0241] or ompF [b0929] or ompN [b1377] or ompC [b2215]

96. D glucose 1 phosphate transport via diffusion
   D-Glucose-1-phosphate [extracellular] ⇌ D-Glucose-1-phosphate [periplasm]
   Genes: phoE [b0241] or ompF [b0929] or ompN [b1377] or ompC [b2215]

97. glycero 3 phosphocholine transport via diffusion extracellular to periplasm
   sn-Glycero-3-phosphocholine [extracellular] ⇌ sn-Glycero-3-phosphocholine [periplasm]
   Genes: phoE [b0241] or ompF [b0929] or ompN [b1377] or ompC [b2215]

98. glycero 3 phosphoethanolamine transport via diffusion extracellular to periplasm
   sn-Glycero-3-phosphoethanolamine [extracellular] ⇌ sn-Glycero-3-phosphoethanolamine [periplasm]
   Genes: phoE [b0241] or ompF [b0929] or ompN [b1377] or ompC [b2215]

99. glycerophoglycerol transport via diffusion extracellular to periplasm
   Glycerophosphoglycerol [extracellular] ⇌ Glycerophosphoglycerol [periplasm]
   Genes: phoE [b0241] or ompF [b0929] or ompN [b1377] or ompC [b2215]

100. glycero 3 phospho 1 inositol transport via diffusion extracellular to periplasm
   sn-Glycero-3-phospho-1-inositol [extracellular] ⇌ sn-Glycero-3-phospho-1-inositol [periplasm]
   Genes: phoE [b0241] or ompF [b0929] or ompN [b1377] or ompC [b2215]

101. glycerophosphserine transport via diffusion extracellular to periplasm
   Glycerophosphoserine [extracellular] ⇌ Glycerophosphoserine [periplasm]
   Genes: phoE [b0241] or ompF [b0929] or ompN [b1377] or ompC [b2215]

102. glucose 6 phosphate transport via diffusion extracellular to periplasm
   D-Glucose-6-phosphate [extracellular] ⇌ D-Glucose-6-phosphate [periplasm]
   Genes: phoE [b0241] or ompF [b0929] or ompN [b1377] or ompC [b2215]

103. D galactose 1 phosphate transport via diffusion extracellular to periplasm
   alpha-D-Galactose-1-phosphate [extracellular] ⇌ alpha-D-Galactose-1-phosphate [periplasm]
   Genes: phoE [b0241] or ompF [b0929] or ompN [b1377] or ompC [b2215]

104. beta D galactose transport via diffusion extracellular to periplasm
   beta-D-Galactose [extracellular] ⇌ beta-D-Galactose [periplasm]
   Genes: phoE [b0241] or ompF [b0929] or ompN [b1377] or ompC [b2215]

105. L galactonate transport via diffusion extracellular to periplasm
   L-Galactonate [extracellular] ⇌ L-Galactonate [periplasm]
   Genes: ompC [b2215] or ompN [b1377] or ompF [b0929] or phoE [b0241]

106. D galactonate transport via diffusion extracellular to periplasm
   D-Galactonate [extracellular] ⇌ D-Galactonate [periplasm]
   Genes: phoE [b0241] or ompF [b0929] or ompN [b1377] or ompC [b2215]

107. D galactarte transport via diffusion extracellular to periplasm
   D-Galactarate [extracellular] ⇌ D-Galactarate [periplasm]
   Genes: phoE [b0241] or ompF [b0929] or ompN [b1377] or ompC [b2215]

108. Galactitol transport via diffusion extracellular to periplasm
   Galactitol [extracellular] ⇌ Galactitol [periplasm]
   Genes: phoE [b0241] or ompF [b0929] or ompN [b1377] or ompC [b2215]

109. D galacturonate transport via diffusion extracellular to periplasm
   D-Galacturonate [extracellular] ⇌ D-Galacturonate [periplasm]
   Genes: phoE [b0241] or ompF [b0929] or ompN [b1377] or ompC [b2215]

110. D galactose transport via diffusion extracellular to periplasm
   D-Galactose [extracellular] ⇌ D-Galactose [periplasm]
   Genes: phoE [b0241] or ompF [b0929] or ompN [b1377] or ompC [b2215]

111. D glucosamine 6 phosphate transport via diffusion extracellular to periplasm
   D-Glucosamine-6-phosphate [extracellular] ⇌ D-Glucosamine-6-phosphate [periplasm]
   Genes: phoE [b0241] or ompF [b0929] or ompN [b1377] or ompC [b2215]

112. D glucosamine transport via diffusion extracellular to periplasm
   D-Glucosamine [extracellular] ⇌ D-Glucosamine [periplasm]
   Genes: phoE [b0241] or ompF [b0929] or ompN [b1377] or ompC [b2215]

113. gamma butyrobetaine transport via diffusion extracellular to periplasm
   gamma-butyrobetaine [extracellular] ⇌ gamma-butyrobetaine [periplasm]
   Genes: phoE [b0241] or ompF [b0929] or ompN [b1377] or ompC [b2215]

114. GDP transport via diffusion extracellular to periplasm
   GDP [extracellular] ⇌ GDP [periplasm]
   Genes: phoE [b0241] or ompN [b1377] or ompC [b2215] or ompF [b0929]

115. D gluconate transport via diffusion extracellular to periplasm
   D-Gluconate [extracellular] ⇌ D-Gluconate [periplasm]
   Genes: phoE [b0241] or ompF [b0929] or ompN [b1377] or ompC [b2215]

116. D glucarate transport via diffusion extracellular to periplasm
   D-Glucarate [extracellular] ⇌ D-Glucarate [periplasm]
   Genes: phoE [b0241] or ompF [b0929] or ompN [b1377] or ompC [b2215]

117. D glucuronate 1 phosphate transport via diffusion extracellular to periplasm
   D-Glucuronate-1-phosphate [extracellular] ⇌ D-Glucuronate-1-phosphate [periplasm]
   Genes: phoE [b0241] or ompF [b0929] or ompN [b1377] or ompC [b2215]

118. D glucuronat transport via diffusion extracellular to periplasm
   D-Glucuronate [extracellular] ⇌ D-Glucuronate [periplasm]
   Genes: phoE [b0241] or ompF [b0929] or ompN [b1377] or ompC [b2215]

119. glucose transport via diffusion extracellular to periplasm
   D-Glucose [extracellular] ⇌ D-Glucose [periplasm]
   Genes: phoE [b0241] or ompF [b0929] or ompN [b1377] or ompC [b2215]

120. L glutamine transport via diffusion extracellular to periplasm
   L-Glutamine [extracellular] ⇌ L-Glutamine [periplasm]
   Genes: ompF [b0929] or ompN [b1377] or ompC [b2215] or phoE [b0241]

121. L glutamate transport via diffusion extracellular to periplasm
   L-Glutamate [extracellular] ⇌ L-Glutamate [periplasm]
   Genes: phoE [b0241] or ompF [b0929] or ompN [b1377] or ompC [b2215]

122. Glyceraldehyde transport via diffusion extracellular to periplasm
   D-Glyceraldehyde [extracellular] ⇌ D-Glyceraldehyde [periplasm]
   Genes: phoE [b0241] or ompF [b0929] or ompN [b1377] or ompC [b2215]

Subsystem: Transport Outer Membrane Porin